Regulon: PhrR regulon
Species: Vibrio cholerae O1 biovar eltor str. N16961
Database: RegPrecise 3
Biological process: Light-dependent DNA repair
Effector: Heat shock; Adenosylcobalamin
Regulator family: MerR
Regulator locus tag: VCA0056
Regulog: PhrR - Vibrionales
Regulator type: Transcription factor
Regulation mode: repressor
Size: 12 genes in 2 operons
Method: comparative genomics reconstruction; positions are relative to the first gene's start codon

Regulated operons:
Operon COG3272-phrR-phr-ykuD
  Sites: TGTACAAAAAAAATATTTGTACA at -76 (score 6.7); TGTACAGAAATTTTCATTGTATA at -28 (score 5.8)
  COG3272 (VCA0055): COG1683: Uncharacterized conserved protein / COG3272: Hypothetical protein YbgA
  phrR (VCA0056): Transcriptional regulator, MerR family, associated with photolyase
  phr (VCA0057): Deoxyribodipyrimidine photolyase (EC 4.1.99.3)
  ykuD (VCA0058): L,D-transpeptidase catalytic domain
Operon PF07366-PF00106-PF01593-PF07103-PF02353-PF11086-FIG026291-FIG002577
  Site: TATACGAATCTTAAATTTGTATA at -32 (score 5.6)
  PF07366 (VC1118): Protein of unknown function DUF1486
  PF00106 (VC1119): Oxidoreductase, short-chain dehydrogenase/reductase family (EC 1.1.1.-)
  PF01593 (VC1120): Flavin containing amine oxidoreductase
  PF07103 (VC1121): Protein of unknown function DUF1365
  PF02353 (VC1122): S-adenosyl-L-methionine dependent methyltransferase, similar to cyclopropane-fatty-acyl-phospholipid synthase
  PF11086 (VC1123): Protein of unknown function DUF2878
  FIG026291 (VC1124): FIG026291: Hypothetical periplasmic protein
  FIG002577 (VC1125): FIG002577: Putative lipoprotein precursor
